One subsystem of Ecoli-GEM, a genome-scale metabolic model of Escherichia coli str. K-12 substr. MG1655: 20 reactions and 26 genes.

1. Aspartate-semialdehyde dehydrogenase, EC 1.2.1.11
   L-Aspartate 4-semialdehyde + NADP+ + Phosphate <-> 4-Phospho-L-aspartate + H+ + NADPH  (cytosol)
   Genes: asd
   Rhea 24285, 24284; KEGG R02291; MetaNetX MNXR96039

2. Aspartate kinase, EC 2.7.2.4
   L-Aspartate + ATP <-> 4-Phospho-L-aspartate + ADP  (cytosol)
   Genes: thrA or metL or lysC
   Rhea 23779, 23777; KEGG R00480; MetaNetX MNXR96085

3. L-allo-threonine dehydrogenase, EC 1.1.1.381
   L-Allo-threonine + NADP+ <-> L-2-Amino-3-oxobutanoate + H+ + NADPH  (cytosol)
   Genes: ydfG
   Rhea 30057, 30058; KEGG R10851; MetaNetX MNXR96121

4. L-2-amino-3-oxobutanoate decarboxylation (spontaneous), EC 1.1.1.381
   L-2-Amino-3-oxobutanoate + H+ -> Aminoacetone + CO2  (cytosol)
   Genes: none (spontaneous)
   Rhea 25654, 25655; KEGG R03758; MetaNetX MNXR95851

5. Aminopropanol dehydrogenase reversible, EC 2.3.1.37, 1.1.1.75
   Aminoacetone + H+ + NADH <-> 1-Aminopropan-2-ol + NAD+  (cytosol)
   Genes: gldA
   Rhea 16520, 16519; KEGG R03759; MetaNetX MNXR95894

6. Dihydrodipicolinate synthase
   L-Aspartate 4-semialdehyde + Pyruvate -> 2,3-Dihydrodipicolinate + 2 H2O + H+  (cytosol)
   Genes: dapA
   Rhea 14846, 14848; MetaNetX MNXR125801

7. Dihydrodipicolinate reductase (NADPH), EC 1.3.1.26
   2,3-Dihydrodipicolinate + H+ + NADPH -> NADP+ + 2,3,4,5-Tetrahydrodipicolinate  (cytosol)
   Genes: dapB
   MetaNetX MNXR134418

8. Tetrahydrodipicolinate succinylase, EC 2.3.1.117
   H2O + Succinyl-CoA + 2,3,4,5-Tetrahydrodipicolinate -> CoA + N-Succinyl-2-L-amino-6-oxoheptanedioate  (cytosol)
   Genes: dapD
   Rhea 17325, 17327; KEGG R04365; MetaNetX MNXR104806

9. Succinyldiaminopimelate transaminase, EC 2.6.1.17
   2-Oxoglutarate + N-Succinyl-LL-2,6-diaminoheptanedioate <-> L-Glutamate + N-Succinyl-2-L-amino-6-oxoheptanedioate  (cytosol)
   Genes: argD or puuE or astC or gabT or serC
   Rhea 11960, 11961; KEGG R04475; MetaNetX MNXR104301

10. Homoserine dehydrogenase (NADPH), EC 1.1.1.3
   L-Aspartate 4-semialdehyde + H+ + NADPH -> L-Homoserine + NADP+  (cytosol)
   Genes: metL or thrA
   Rhea 15761, 15764; KEGG R01775; MetaNetX MNXR100734

11. Homoserine kinase, EC 2.7.1.39
   ATP + L-Homoserine -> ADP + H+ + O-Phospho-L-homoserine  (cytosol)
   Genes: thrB
   Rhea 13985, 13987; KEGG R01771; MetaNetX MNXR100737

12. Threonine synthase, EC 4.2.3.1
   H2O + O-Phospho-L-homoserine -> Phosphate + L-Threonine  (cytosol)
   Genes: thrC
   Rhea 10842, 10841; KEGG R01466; MetaNetX MNXR104846

13. Threonine aldolase, EC 4.1.2.5, 4.1.2.48
   L-Threonine -> Acetaldehyde + Glycine  (cytosol)
   Genes: glyA or ltaE
   Rhea 19625, 19626; KEGG R00751; MetaNetX MNXR104833

14. Phospho-L-threonine phosphatase (periplasmic), EC 3.1.3
   H2O + L-Threonine O-3-phosphate -> Phosphate + L-Threonine  (periplasm)
   Genes: aphA or phoA
   Rhea 30582, 30580; MetaNetX MNXR103332

15. Succinyl-diaminopimelate desuccinylase, EC 3.5.1.18
   H2O + N-Succinyl-LL-2,6-diaminoheptanedioate -> LL-2,6-Diaminoheptanedioate + Succinate  (cytosol)
   Genes: dapE
   Rhea 22611, 22608; KEGG R02734; MetaNetX MNXR104300

16. Diaminopimelate epimerase, EC 5.1.1.7
   LL-2,6-Diaminoheptanedioate <-> Meso-2,6-Diaminoheptanedioate  (cytosol)
   Genes: dapF
   Rhea 15396, 15395; KEGG R02735; MetaNetX MNXR97143

17. Diaminopimelate decarboxylase, EC 4.1.1.20
   Meso-2,6-Diaminoheptanedioate + H+ -> CO2 + L-Lysine  (cytosol)
   Genes: lysA
   Rhea 15101, 15104; KEGG R00451; MetaNetX MNXR97141

18. Lysine 2,3-aminomutase, EC 5.4.3.2
   L-Lysine <-> (3S)-3,6-Diaminohexanoate  (cytosol)
   Genes: epmB
   Rhea 19177, 19180; KEGG R00461; MetaNetX MNXR101254

19. Lysine decarboxylase, EC 4.1.1.18
   H+ + L-Lysine -> 1,5-Diaminopentane + CO2  (cytosol)
   Genes: ldcC or cadA
   Rhea 22353, 22354; KEGG R00462; MetaNetX MNXR101256

20. L-allo-Threonine Aldolase
   L-Allo-threonine -> Acetaldehyde + Glycine  (cytosol)
   Genes: glyA or ltaE

Genes: gldA, asd, thrA, metL, lysC, ydfG, lysA, dapF, dapB, dapA, thrB, epmB, ldcC, cadA, aphA, phoA, dapE, argD, puuE, astC, gabT, serC, dapD, glyA, ltaE, thrC

Subsystem: Threonine and Lysine Metabolism